L-serine:NAD+ oxidoreductase (deaminating)
KEGG reaction R00581

Equation:
L-Serine + NAD+ + H2O <=> Hydroxypyruvate + Ammonia + NADH + H+

Compounds:
H2O (C00001, H2O)
NAD+ (C00003, C21H28N7O14P2)
NADH (C00004, C21H29N7O14P2)
Ammonia (C00014, NH3)
L-Serine (C00065, C3H7NO3)
H+ (C00080, H)
Hydroxypyruvate (C00168, C3H4O4)

Substrate-product pairs:
NAD+ / NADH (RC00001)
L-Serine / Hydroxypyruvate (RC00006)

Enzymes:
serine 2-dehydrogenase (EC 1.4.1.7)

Cross-references:
RHEA: 20887
